A drug

Properties:
Formula: C22H29FN3O9P
Exact mass: 529.1625
Mol weight: 529.45

Efficacy:
Antiviral, NS5B polymerase inhibitor

Diseases:
Chronic hepatitis C virus infection

Targets:
HCV NS5B polymerase

Pathways of the targets:
Viral genome structure (ko03230)
Viral replication (ko03240)
Hepatitis C (ko05160)

Metabolism:
Transporter: ABCB1, ABCG2

Class:
Antiviral
DG03198  Anti-HCV agent
DG02000  HCV NS5B polymerase inhibitor
Transporter substrate
DG01665  ABCB1 substrate
DG01913  ABCG2 substrate

Name of this drug: Sofosbuvir (JAN/USAN/INN)
KEGG drug D10366
Also called: Sovaldi (TN)

Classification:
Anatomical Therapeutic Chemical (ATC) classification > J ANTIINFECTIVES FOR SYSTEMIC USE > J05 ANTIVIRALS FOR SYSTEMIC USE > J05A DIRECT ACTING ANTIVIRALS > J05AP Antivirals for treatment of HCV infections > J05AP08 Sofosbuvir
USP drug classification > Antivirals > Anti-hepatitis C (HCV) Agents > Sofosbuvir
Drug groups > Antiviral > DG03198  Anti-HCV agent > DG02000  HCV NS5B polymerase inhibitor
Drug groups > Transporter substrate > DG01665  ABCB1 substrate
Drug groups > Transporter substrate > DG01913  ABCG2 substrate
Drug classes > Antiviral > DG03198  Anti-HCV agent
Antimicrobials > Antivirals > Genome replication inhibitor > HCV NS5A/NS5B inhibitor
Antimicrobials abbreviations > Antivirals > Genome replication inhibitor > HCV NS5A/NS5B inhibitor
New drug approvals in the USA [br08319.html] > New molecular entities and new therapeutic biological products
New drug approvals in Europe [br08329.html] > European public assessment reports (EPAR) authorised medicine
New drug approvals in Japan [br08318.html] > Drugs with new active ingredients
New drug approvals in the USA, Europe and Japan [br08328.html] > Approval dates by FDA, EMA and PMDA
Drug metabolizing enzymes and transporters [br08309.html] > Drug transporters
Pharmacogenomic biomarkers [br08341.html] > Polymorphisms and mutations affecting drug response

Comment:
ATC code: J05AP08
Product: D10366<US>
Product (mixture): D10578<JP/US> D10827<JP/US> D10900<US>

Cross-references:
CAS: 1190307-88-0
PubChem: 172232459
PDB-CCD: WG6[PDBj]
